Gpr12
Organism: Mus musculus
Protein name: G protein-coupled receptor 12

Ligands in cell-cell communication lists:
1. Sphingosine 1-phosphate: listed by MEBOCOST; metabolite receptor